PSMD10
Organism: Homo sapiens

Complexes listed under this subunit:
proteasome regulatory particle, base subcomplex: PSMD9, PSMD10, PSMD5 [Compleat; PMID 19490896, 19412159]